dimethylglycine
Homo sapiens, Comparative Toxicogenomics Database, MeSH C025138

Effects on cell and tissue processes:
- [Methotrexate affects amino acid metabolic process] which results in decreased abundance of dimethylglycine, in Lymphocytes, Cell Line, Tumor (PMID 36531023)
- [Cantharidin affects regulation of cellular metabolic process] which results in decreased abundance of dimethylglycine, in Hepatocytes, Cell Line (PMID 32726682)
- [Zoledronic Acid affects regulation of cellular metabolic process] which results in decreased abundance of dimethylglycine, in Kidney Tubules, Proximal, Epithelial Cells, Cell Line (PMID 28871336)
